Organism: Hahella chejuensis KCTC 2396
Source: RegPrecise 3
Regulator type: Transcription factor
Regulation mode: activator (repressor)
Size: 1 genes in 1 operons
Method: comparative genomics reconstruction; positions are relative to the first gene's start codon

Regulated operons:
Operon PF03358
  Site: ACCTAAAGTTAAGTTGAGGT at -67 (score 6.5)
  PF03358 (HCH_01442): NADPH-dependent FMN reductase

Regulon: SoxR regulon
Biological process: Superoxide stress response
Effector: Paraquat
Regulator family: MerR
Regulator locus tag: HCH_01441
Regulog: SoxR - Oceanospirillales/Alteromonadales
